Organism: Homo sapiens
Source: OmniPath curated lncRNA targets

Targets, direction not stated (1):
- HSF1 (heat shock transcription factor 1): lncrnadb; PMID 16554823

lncRNA: Hsr1 (G protein nucleolar 1)
